4MOP (cpd00200) in ModelSEED biochemistry

formula C6H9O3, charge -1, mass 129.0; SMILES CC(C)CC(=O)C(=O)[O-]; InChIKey BKAJNAXTPSGJCU-UHFFFAOYSA-M

Synonyms: 2-Oxoisocaproate; 2-keto-4-methyl-pentanoate; 2-ketoisocaproate; 2-ketoisocaproic acid; 2-oxo-4-methylpentanoate; 2-oxoisocaproate; 4-Methyl-2-oxopentanoate; 4-methyl-2-oxopentanoate

KEGG C00233; MetaCyc 2K-4CH3-PENTANOATE; ChEBI 17865; BiGG 4mop

Formed in:
- H2O + NAD + L-Leucine <=> NADH + NH3 + H+ + 4MOP (rxn00804, EC 1.4.1.9)
- 2-Oxoglutarate + L-Leucine <=> L-Glutamate + 4MOP (rxn00806, EC 2.6.1.42, 2.6.1.6)
- H+ + 2-isopropyl-3-oxosuccinate => CO2 + 4MOP (rxn01208)
- NAD + 3-Isopropylmalate <=> NADH + CO2 + 4MOP (rxn11245, EC 1.1.1.85)
- 4MOP [inside] <=> 4MOP [outside] (rxn11318)
- NAD + 2-Isopropylmalate <=> NADH + CO2 + 4MOP (rxn13022)
- NAD + D-2-Hydroxyisocaproate <=> NADH + H+ + 4MOP (rxn45233, EC 1.1.1.345)
- NADP + D-2-Hydroxyisocaproate <=> NADPH + H+ + 4MOP (rxn47306)
- H2O + O2 + L-Leucine => NH3 + H2O2 + 4MOP (rxn54972)
- Glyoxalate + L-Leucine <=> Glycine + 4MOP (rxn56667)
- O2 + 2-hydroxy-4-methylpentanoate => H2O2 + 4MOP (rxn56702)
Consumed in:
- NAD + CoA + 4MOP <=> NADH + CO2 + Isovaleryl-CoA (rxn01207, EC 1.2.1.25)
- H+ + 4MOP + Lipoamide <=> CO2 + S-(3-Methylbutanoyl)-dihydrolipoamide (rxn01245)
- 4MOP + Lipoamide <=> CO2 + S-(3-Methylbutanoyl)-dihydrolipoamide-E (rxn06031, EC 1.2.4.4)
- TPP + H+ + 4MOP <=> CO2 + 3-Methyl-1-hydroxybutyl-TPP (rxn07432, EC 1.2.4.4)
- L-Tryptophan + 4MOP <=> L-Leucine + Indolepyruvate (rxn11202)
- L-Tyrosine + 4MOP <=> L-Leucine + p-hydroxyphenylpyruvate (rxn11206)
- L-Phenylalanine + 4MOP <=> L-Leucine + Phenylpyruvate (rxn11209)
- L-Methionine + 4MOP <=> L-Leucine + 4-methylthio 2-oxobutyrate (rxn11346)
- H+ + 4MOP => CO2 + 3-Methylbutanal (rxn13209, EC 4.1.1.1)
- CoA + 4MOP + 2 Oxidizedferredoxin <=> CO2 + H+ + Isovaleryl-CoA + 2 Reducedferredoxin (rxn14152, EC 1.2.7.7)
- H+ + 4MOP + BCAA-dehydrogenase-lipoyl <=> CO2 + BCAA-dehydrogenase-3MB-DH-lipoyl (rxn19992, EC 1.2.4.4)
- 4MOP + CO => 2 H+ + 2-isopropyl-3-oxosuccinate (rxn31421)
- H+ + 4MOP + Enzyme N6-(lipoyl)lysine <=> CO2 + S-(3-Methylbutanoyl)-dihydrolipoamide-E (rxn39309)
- O2 + 4MOP => CO2 + 3-hydroxy-3-methylbutanoate (rxn41595)
- CoA + 4MOP + 2 Oxidized-ferredoxins <=> CO2 + H+ + Isovaleryl-CoA + 2 Reduced-ferredoxins (rxn41888, EC 1.2.7.7)
- 4MOP + L-Kynurenine => H2O + L-Leucine + Kynurenate (rxn56012)
- 4MOP + L-Kynurenine <=> L-Leucine + 4-(2-Aminophenyl)-2,4-dioxobutanoate (rxn56013)